TRPC1 channel is a major regulator of EGFR signaling
TRPC1 Protein Channel Is Major Regulator of Epidermal Growth Factor Receptor Signaling. Nicolas Tajeddine, et al. J Biol Chem. 2012 May 11;287(20):16146-16157. PMC3351290, F10

TRPC1 channel is a major regulator of EGFR signaling. Activation of EGFR by its natural ligand, EGF, induces autophophorylation of the receptor on several tyrosine residues (e.g. Tyr-1068, Tyr-1045, and Tyr-992). Autophosphorylated EGFR recruits phospholipase Cγ directly and PI3K via the adaptor protein Gab1. Triggering of the MAPK pathway requires activation of a transduction cascade leading to phosphorylation of p44/p42 by MEK1. In the A549 model of NSCLC, MAPK pathway has a minor role in cell cycle progression. In contrast, PI3K/Akt cascade controls the expression of cyclins D1 and D3 and permits G1 to S phase transition. Activation of phospholipase Cγ induces IP3-dependent release of Ca2+ from the ER. Subsequent decrease of [Ca2+] in the ER could activate TRPC1 and Orai1 via the Ca2+ sensor STIM1. Other mechanisms could link EGFR stimulation and TRPC1 opening (question mark). Ca2+ entry through TRPC1 exerts a positive feedback on EGFR autophosphorylation and therefore enhances activity PI3K and MAPK. The effect of Ca2+ on EGFR is calmodulin-dependent (Cam). DAG, diacylglycerol. IP3R, IP3 receptor.

Candidate Homo sapiens genes, from OCR of the figure and alias matching: EGF, EGFR, PDK1, TRPC1, STIM1, CCND1, CCND3
